Muc19 mouse PMID:25512380
Organism: Mus musculus
Type: Gene Ontology causal activity model

Activities:
1. activity of Muc19 [mutant phenotype: PMID 25512380]
   occurs in: saliva [PMID 25512380]
   is causally upstream of or within antibacterial innate immune response [mutant phenotype: PMID 25512380]
2. activity of Muc19 [mutant phenotype: PMID 25512380]
   is causally upstream of or within response to Gram-positive bacterium [mutant phenotype: PMID 25512380]
3. activity of Muc19 [mutant phenotype: PMID 25512380]
   is causally upstream of or within gene expression [mutant phenotype: PMID 25512380]
4. activity of Muc19 [mutant phenotype: PMID 25512380]
   is causally upstream of or within odontogenesis [mutant phenotype: PMID 25512380]

Gene products: Muc19